MAPK10 (Homo sapiens): relations recorded in Comparative Toxicogenomics Database
This database curates links between chemicals and genes. Its gene-to-gene pairs are inferred by rule, often only because both genes are linked to the same chemical, so the cited papers may not show a direct effect.

MAPK10 has its expression controlled by NOG [PMID 27188386]; PSME4 [PMID 32368861].
MAPK10 has its state changed by APOE [PMID 17395708]; IL1B; TFF1 [PMID 21420390].
MAPK10 is affected by (-)-anisomycin [PMID 10531305]; 17beta-hydroxy-5alpha-androstan-3-one; 4,4'-sulfonyldiphenol [PMID 31601247]; 8-Br-cAMP [PMID 22079614]; CGP 52608 [PMID 28238834]; D-glucitol [PMID 10531305]; L-BMAA [PMID 29098664]; L-serine [PMID 29098664]; LY294002 [PMID 21420390]; N-acetyl-L-cysteine [PMID 15173093]; N-methyl-4-phenylpyridinium [PMID 25234470]; S-(1,2-dichlorovinyl)-L-cysteine [PMID 35811015]; Sulfates [PMID 25395096]; aflatoxin B1 [PMID 27153756]; all-trans-retinoic acid [PMID 21934132, 22498432]; aristolochic acid A [PMID 33212167]; benzo[a]pyrene [PMID 27901495]; bis(2-ethylhexyl) phthalate [PMID 31163220]; bisphenol A [PMID 28505145, 31601247, 36232920]; bortezomib [PMID 15173093]; butanal [PMID 26079696]; cadmium dichloride [PMID 32512071, 33453195]; carmustine [PMID 15980968]; cobalt dichloride [PMID 17553155]; cocaine [PMID 12629581].
MAPK10 is affected by dicoumarol [PMID 10531305]; dorsomorphin [PMID 27188386]; doxorubicin [PMID 29803840]; entinostat [PMID 26272509, 27188386]; ethanol [PMID 28986285]; fulvestrant [PMID 31601247]; hypochlorous acid [PMID 18156441]; lipopolysaccharide [PMID 35811015]; lithium chloride [PMID 23527032]; luteolin [PMID 21601631]; mangiferin [PMID 37455591]; melatonin [PMID 19012662]; menadione [PMID 10531305]; mercury dibromide [PMID 26272509, 27188386]; metformin [PMID 16385087]; methylmercury chloride [PMID 28001369]; nickel atom [PMID 25583101]; panobinostat [PMID 26272509, 27188386]; pentanal [PMID 26079696]; phenylmercury acetate [PMID 26272509, 27188386]; reactive oxygen species [PMID 15173093]; silicon dioxide [PMID 25351596, 25895662]; sodium arsenite [PMID 23219847, 28589171, 34032870]; sulindac sulfide [PMID 12734198]; sunitinib [PMID 31533062].
MAPK10 is affected by trichostatin A [PMID 26272509, 27188386]; valproic acid [PMID 23179753, 25979313, 27188386, 28001369, 29501571]; vorinostat [PMID 15173093]; zoledronic acid [PMID 24714768].
MAPK10 is in a complex with RORA.